di-homo-γ-linolenate metabolites biosynthesis

Organisms with evidence: not recorded in this copy
Source: MetaCyc
The source copy stores no step order; order and directions below are inferred from shared metabolites.

Reaction steps:
1. a [glycerolipid]-di-homo-γ-linolenate + H2O => di-homo-γ-linolenate + a glycerolipid + H+ (EC 3.1.1.4; RXN-23521)
   no enzyme is linked to this step in the database
2. di-homo-γ-linolenate + 2 oxygen + a reduced unknown electron carrier => prostaglandin H1 + H2O + an oxidized unknown electron carrier (EC 1.14.99.1; RXN-23445)
   no enzyme is linked to this step in the database
3. prostaglandin H1 + a reduced thioredoxin => prostaglandin F1alpha + an oxidized thioredoxin (EC 1.11.1.20; RXN-23450)
   no enzyme is linked to this step in the database
4. prostaglandin F1alpha + NAD+ => 15-dehydro-prostaglandin F1alpha + NADH + H+ (EC 1.1.1.141; RXN-23451)
   no enzyme is linked to this step in the database
5. 15-dehydro-prostaglandin F1alpha + NADPH + H+ => 15-dehydro-13,14-dihydro-prostaglandin F1alpha + NADP+ (EC 1.3.1.48; RXN-23452)
   no enzyme is linked to this step in the database
6. 15-dehydro-13,14-dihydro-prostaglandin F1alpha + NADPH + H+ => 13,14-dihydro-prostaglandin F1alpha + NADP+ (RXN-23453)
   no enzyme is linked to this step in the database
7. prostaglandin H1 => (13E)-(15S)-11-α,15-dihydroxy-9-oxoprost-13-enoate (EC 5.3.99.3; RXN-23454)
   no enzyme is linked to this step in the database
   follows step 2
8. (13E)-(15S)-11-α,15-dihydroxy-9-oxoprost-13-enoate + NADP+ => (13E)-11-α-hydroxy-9,15-dioxoprost-13-enoate + NADPH + H+ (EC 1.1.1.197; 1.1.1.197-RXN)
   enzyme: Carbonyl reductase [NADPH] 1, gene not recorded
9. (13E)-11-α-hydroxy-9,15-dioxoprost-13-enoate + NADPH + H+ => 15-dehydro-13,14-dihydro-prostaglandin E1 + NADP+ (EC 1.3.1.48; RXN-23456)
   no enzyme is linked to this step in the database
10. prostaglandin H1 => prostaglandin D1 (EC 5.3.99.2; RXN-23448)
   no enzyme is linked to this step in the database
   follows step 2
11. prostaglandin D1 => 15-dehydro-13,14-dihydro-prostaglandin E1 (RXN-23449)
   no enzyme is linked to this step in the database
12. 15-dehydro-13,14-dihydro-prostaglandin E1 + NADPH + H+ => 13,14-dihydro-prostaglandin E1 + NADP+ (RXN-23457)
   no enzyme is linked to this step in the database
   follows step 9
13. prostaglandin H1 => thromboxane A1 (EC 5.3.99.5; RXN-23459)
   no enzyme is linked to this step in the database
   follows step 2
14. thromboxane A1 + H2O => thromboxane B1 (RXN-23458)
   no enzyme is linked to this step in the database
15. di-homo-γ-linolenate + oxygen => 15(S)-HpETrE (EC 1.13.11.33; RXN-23442)
   no enzyme is linked to this step in the database
   follows step 1
16. 15(S)-HpETrE + 2 glutathione => 15(S)-HETrE + H2O + glutathione disulfide (EC 1.11.1.12; RXN-23443)
   no enzyme is linked to this step in the database

Identifier: PWY-8396
Synonyms: di-homo-γ-linolenate metabolites biosynthesis
Pathway class: Fatty Acid and Lipid Biosynthesis
Expected taxonomic range: Eukaryota
